Pathway: L-lysine biosynthesis via DAP pathway
Organism: Rhodopseudomonas palustris (strain BisA53)

Class: Amino-acid biosynthesis

Sub-pathway: (S)-tetrahydrodipicolinate from L-aspartate
Step 3 of 4: 4-hydroxy-tetrahydrodipicolinate synthase, gene dapA (RPE_3032), UniProt Q07M65, EC 4.3.3.7
  L-aspartate 4-semialdehyde + pyruvate = (2S,4S)-4-hydroxy-2,3,4,5-tetrahydrodipicolinate + H2O + H(+) [RHEA:34171]
  Location: Cytoplasm
  Function: Catalyzes the condensation of (S)-aspartate-beta-semialdehyde [(S)-ASA] and pyruvate to 4-hydroxy-tetrahydrodipicolinate (HTPA).
  Evidence for the pathway: by sequence model
Step 4 of 4: 4-hydroxy-tetrahydrodipicolinate reductase, gene dapB (RPE_0343), UniProt Q07UT2, EC 1.17.1.8
  (S)-2,3,4,5-tetrahydrodipicolinate + NAD(+) + H2O = (2S,4S)-4-hydroxy-2,3,4,5-tetrahydrodipicolinate + NADH + H(+) [RHEA:35323]
  (S)-2,3,4,5-tetrahydrodipicolinate + NADP(+) + H2O = (2S,4S)-4-hydroxy-2,3,4,5-tetrahydrodipicolinate + NADPH + H(+) [RHEA:35331]
  Location: Cytoplasm
  Function: Catalyzes the conversion of 4-hydroxy-tetrahydrodipicolinate (HTPA) to tetrahydrodipicolinate.
  Evidence for the pathway: by sequence model

Sub-pathway: LL-2,6-diaminopimelate from (S)-tetrahydrodipicolinate (succinylase route)
Step 1 of 3: 2,3,4,5-tetrahydropyridine-2,6-dicarboxylate N-succinyltransferase, gene dapD (RPE_0651), UniProt Q07TX5, EC 2.3.1.117
  (S)-2,3,4,5-tetrahydrodipicolinate + succinyl-CoA + H2O = (S)-2-succinylamino-6-oxoheptanedioate + CoA [RHEA:17325]
  Location: Cytoplasm
  Evidence for the pathway: by sequence model
Step 3 of 3: Succinyl-diaminopimelate desuccinylase, gene dapE (RPE_0653), UniProt Q07TX3, EC 3.5.1.18
  N-succinyl-(2S,6S)-2,6-diaminopimelate + H2O = (2S,6S)-2,6-diaminopimelate + succinate [RHEA:22608]
  Cofactors: Zn(2+), Co(2+)
  Function: Catalyzes the hydrolysis of N-succinyl-L,L-diaminopimelic acid (SDAP), forming succinate and LL-2,6-diaminopimelate (DAP), an intermediate involved in the bacterial biosynthesis of lysine and meso-diaminopimelic acid, an essential component of bacterial cell walls.
  Evidence for the pathway: by sequence model

Sub-pathway: DL-2,6-diaminopimelate from LL-2,6-diaminopimelate
Step 1 of 1: Diaminopimelate epimerase, gene dapF (RPE_0321), UniProt Q07UV4, EC 5.1.1.7
  (2S,6S)-2,6-diaminopimelate = meso-2,6-diaminopimelate [RHEA:15393]
  Location: Cytoplasm
  Evidence for the pathway: by sequence model
